# Mitochondrial  IMS

Organism: Mus musculus
Source: MitoCarta3.0 (Rath et al. 2021, PMID:33174596)

Members (1):
- Star (steroidogenic acute regulatory protein)

Parent terms: is a MitoCarta3.0 mitochondrial proteome
